Reaction: AH2 + 4-hydroxybenzaldehyde + O2 = 4-hydroxybenzoate + A + H2O
Not balanced or not checked.

The same reaction in each source database:
- ModelSEED: H2O + 4-Hydroxybenzoate + A = O2 + p-Hydroxybenzaldehyde + AH2

Names: R01303
EC numbers: 1.14.99.-
Source identifiers: ModelSEED rxn05959
MetaNetX MNXR135096
